Relations of Homo sapiens 3'-phosphoadenylyl selenate in Recon X, through Pathway Commons
Pathway Commons derived these pairs by rule from the database's reactions. Any PMIDs belong to those reactions, and may not test the pair.

3'-phosphoadenylyl selenate is produced from adenylyl selenate [PMID 2537056, 9668121, 10679223].